MNXR150567: 5-epiaristolochene,NADPH:oxygen oxidoreductase (1- and 3-hydroxylating)

Reaction: (+)-5-epi-aristolochene + 2 H(+) + 2 O2 + 2 NADPH = 2 NADP(+) + capsidiol + 2 H2O
Mass and charge balanced.
Compounds:
- (+)-5-epi-aristolochene (MNXM1108021; chebi:23925), C15H24, charge 0, SMILES C=C(C)[C@@H]1CC=C2CCC[C@@H](C)[C@@]2(C)C1
- H(+) (MNXM1; mnx:PROTON), H, charge 1, SMILES [H+]
- O2 (MNXM735438; chebi:15379), O2, charge 0, SMILES O=O
- NADPH (MNXM738702; chebi:57783), C21H26N7O17P3, charge -4, SMILES NC(=O)C1=CN([C@@H]2O[C@H](COP(=O)([O-])OP(=O)([O-])OC[C@H]3O[C@@H](N4C=NC5=C4N=CN=C5N)[C@H](OP(=O)([O-])[O-])[C@@H]3O)[C@@H](O)[C@H]2O)C=CC1
- NADP(+) (MNXM5; chebi:58349), C21H25N7O17P3, charge -3, SMILES NC(=O)C1=CC=C[N+]([C@@H]2O[C@H](COP(=O)([O-])OP(=O)([O-])OC[C@H]3O[C@@H](N4C=NC5=C4N=CN=C5N)[C@H](OP(=O)([O-])[O-])[C@@H]3O)[C@@H](O)[C@H]2O)=C1
- capsidiol (MNXM733415; chebi:28283), C15H24O2, charge 0, SMILES C=C(C)[C@@H]1CC=C2[C@H](O)C[C@@H](O)[C@@H](C)[C@@]2(C)C1
- H2O (WATER; mnx:WATER), H2O, charge 0, SMILES [H]O[H]
EC numbers: 1.14.13.-; 1.14.13.119 (Transferred entry: 1.14.14.149); 1.14.14.149 (5-epiaristolochene 1,3-dihydroxylase)

The same reaction in each source database:
- SABIO-RK 7085: 2 H+ + 2 NADPH + 2 O2 + 5-Epiaristolochene = 2 H2O + 2 NADP+ + Capsidiol
- ModelSEED rxn16417 (5-epiaristolochene,NADPH:oxygen oxidoreductase (1- and 3-hydroxylating); 5-epiaristolochene 1,3-dihydroxylase; R09573): 2 NADPH + 2 O2 + 2 H+ + 5-Epiaristolochene = 2 H2O + 2 NADP + Capsidiol
